Pathway figure: Proposed photocatalytic mechanism
Paper: Hot Electrons, Hot Holes, or Both? Tandem Synthesis of Imines Driven by the Plasmonic Excitation in Au/CeO2 Nanorods. Ivo F. Teixeira, et al. Nanomaterials (Basel). 2020 Aug;10(8):1530. PMC7466498, F3

Caption: Schematic representation of the proposed photocatalytic mechanism. The LA sites (A) enable the adsorption of benzyl alcohol (B), via a deprotonation pathway. Localized surface plasmon resonance (LSPR) excitation leads to the formation of hot electrons and holes (C). Hot electrons get trapped at vacancy sites, where they activate adsorbed O2 (C,D). Hot holes facilitate the α-H abstraction from the adsorbed benzyl alcohol (C,D). The cerium-coordinated superoxide species can abstract hydrogen from H-Au species (E), regenerating the catalyst surface. The formed benzaldehyde couples with aniline in the next step to generate the imine.
